An enzyme

Reactions in KEGG:
  p-Benzoquinone + Selenite + H2O + 2 H+ <=> Hydroquinone + Selenate (R13388)

Pathways:
  Selenocompound metabolism (map00450)

The enzyme described above: selenate reductase (quinol)
EC 1.97.1.14
Also called: srdA (gene name); srdB (gene name); srdC (gene name)

Orthologs:
  selenate reductase (quinol) subunit B (srdB, K27875)
  selenate reductase (quinol) subunit A (srdA, K27874)
  selenate reductase (quinol) subunit C (srdC, K27876)
